Class: enzyme

Ligands:
- PP-242 (inhibitor, inhibition; human; PMID 18849971)

Target: PAS domain containing serine/threonine kinase
Family: PASK subfamily
Genes: human PASK; mouse Pask; rat Pask